IFIH1: innate immunity interactions
Curated in InnateDB. Organism: Homo sapiens.

- APP physically associates with IFIH1 (physical association). protein array, PMID 21832049
- ATG12 physically associates with IFIH1 (MDA5) (physical association). coimmunoprecipitation, epithelial cell, embryonic kidney cell line, PMID 17709747
- ATG5 physically associates with IFIH1 (MDA5) (physical association). coimmunoprecipitation, epithelial cell, embryonic kidney cell line, PMID 17709747
- Mavs and IFIH1 physically associate with CC2D1A (physical association). anti tag coimmunoprecipitation, epithelial cell, embryonic kidney cell line, PMID 22833682